# serT

Organism: Escherichia coli K-12 MG1655
Source: RegulonDB 14.5
Location: 1031625-1031712, reverse strand
Promoter sequences: the transcription start is the capital letter

Genes in order:
1. serT (b0971): tRNA-Ser(UGA)

Transcription units:
- serT, from promoter serTp (sigma70), start -7 from serT, sequence tttcaggcaaacaaacaaattaggggtttacacgccgcatcgggatgtttatagtgcgcgTcattccggaagtgtggccga; activated by Fis; ends at a mapped terminator. Weak evidence.
